Compound: trans-Homoaconitate
KEGG compound C16579
Also called: (E)-1,2,4-But-1-enetricarboxylic acid

## Properties
Formula: C7H8O6
Exact mass: 188.0321
Mol weight: 188.13

## Reactions
2-Oxoglutarate + Acetyl-CoA <=> trans-Homoaconitate + CoA (R08213)

## Cross-references
PubChem: 51090908
ChEBI: 80582
J-GLOBAL: J181.758B
